beta-solamarine
Homo sapiens, Comparative Toxicogenomics Database, MeSH C026609

Beta-solamarine results in increased expression of protein:
- BAX, FADD, FAS, TNFRSF1A, TRADD (PMID 17619073)

Beta-solamarine results in increased activity of protein:
- CASP3, CASP8, CASP9 (PMID 17619073)

Beta-solamarine results in decreased expression of protein:
- BCL2, BCL2L1 (PMID 17619073)

Beta-solamarine results in increased cleavage of protein:
- CASP3, CASP9 (PMID 20647040)

Beta-solamarine affects the localization of protein:
- CTSB (PMID 20647040)

Interactions in context:
- beta-solamarine promotes the reaction [Cisplatin results in increased expression of BAX protein] (PMID 17619073)
- beta-solamarine promotes the reaction [Cisplatin results in increased activity of CASP3 protein] (PMID 17619073)
- beta-solamarine promotes the reaction [Cisplatin results in increased activity of CASP8 protein] (PMID 17619073)
- beta-solamarine promotes the reaction [Cisplatin results in increased activity of CASP9 protein] (PMID 17619073)
